MNXR111524: R07941

Reaction: 5-Acetylamino-6-amino-3-methyluracil (MNXM10288) = 5-acetamido-6-formamido-3-methyluracil (MNXM6915)
Not balanced or not checked.
Compounds:
- 5-Acetylamino-6-amino-3-methyluracil (MNXM10288; chebi:80473), C7H10N4O3, charge 0, SMILES CC(=O)NC1=C(N)NC(=O)N(C)C1=O
- 5-acetamido-6-formamido-3-methyluracil (MNXM6915; chebi:32643), C8H10N4O4, charge 0, SMILES CC(=O)NC1=C(NC=O)NC(=O)N(C)C1=O

The same reaction in each source database:
- KEGG R07941: 5-Acetylamino-6-formylamino-3-methyluracil <=> 5-Acetylamino-6-amino-3-methyluracil
- ModelSEED rxn07731 (R07941): AFMU = AAMU
